Dysfunctional telomeres activate upstream checkpoint PI3 kinases, such as ATM (ataxia-telangiectasia mutated) or ATR (ataxia-telangiectasia and Rad3 related), - ()
Telomere dysfunction and Tumor Suppression-the Senescence Connection. Yibin Deng, et al. Nat Rev Cancer. ;8(6):450-458. PMC3688269, F2

Dysfunctional telomeres activate upstream checkpoint PI3 kinases, such as ATM (ataxia-telangiectasia mutated) or ATR (ataxia-telangiectasia and Rad3 related), - (). Once activated, these kinases phosphorylate downstream factors including CHK1 and CHK2 that in turn phosphorylates p53. Phosphorylation of p53 results in the displacement of the murine double minute 2 (MDM2) protein, liberating p53 from degradation and stimulation of the expression of the cyclin-dependent kinase inhibitor p21. p21 inhibits cell cycle progression by inhibiting cyclin-dependent kinases that phosphorylate and inactivate RB. In addition to promoting cell cycle arrest, dysfunctional telomeres can also activate p53-dependent apoptosis, since mice bearing dysfunctional telomeres show increased apoptosis in proliferative cells-. In the setting of a competent p53 pathway, dysfunctional telomeres appear to function as a potent tumor suppressor by engaging cellular pathways that activate replicative senescence and/or apoptosis to inhibit tumor formation. Therefore, it is not surprising that p53 loss results in a permissive environment that favors proliferation and survival of genomically damaged cells and the eventual progression to cancer. The role of p16Ink4a-Rb pathway in mediating the telomere DDR is less clear ().

Text mining of the figure suggests these Homo sapiens genes: ATM, ATR, CDK4, CDK6
